response to wounding enabled by alox5a Drer
GO-CAM causal activity model. Organism: Danio rerio.

Activities:
1. activity of alox5a [PMID 32868902]
   is causally upstream of or within inflammatory response to wounding [PMID 32868902]

Gene products: alox5a